Forsythoside A (FTA) attenuates lipopolysaccharide (LPS)-induced endometritis by causing significant changes in the number of miRNAs in bESCs to regulate the target genes involved in different pathway
Role of MicroRNAs in Protective Effects of Forsythoside A Against Lipopolysaccharide-Induced Inflammation in Bovine Endometrial Stromal Cells. Haimiao Lv, et al. Front Vet Sci. 2021;8:642913. PMC7943879, F6

Forsythoside A (FTA) attenuates lipopolysaccharide (LPS)-induced endometritis by causing significant changes in the number of miRNAs in bESCs to regulate the target genes involved in different pathway. Through the activation of the NF-κB signaling pathway, a complex inflammatory response occurs, and pro-inflammatory cytokines and chemokines are produced and released. FTA can increase the expression of miRNA-146a, miR-29E, miR-677, and miR-2904, and negatively regulate the target genes, TLR4, TRL2, and DHX58, to reduce the production of TLR4, TRL2, and DHX58 receptor proteins. MiR-1434-5p and miR-2332 can attenuate the activation of the NF-κB signaling pathway by targeting TBK1 and TRAF6, respectively. MiR-205, miR-2904, miR-31, miR-302a, miR-302b, miR302-d, and miR-1434-5p target multiple cytokines and chemokines to reduce the production of inflammatory factors and reduce the inflammatory response. For example, bta-miR-205 targeted several inflammatory cytokines, including IL1A, IL27, IL2RA, and IL21. Bta-miR-2904 targeted IL1A. IL6ST is a signal transducer of IL-6 and a target gene of bta-miR-302a, bta-miR-302b, and bta-miR302-d. Bta-miR-1434-5p targeted chemokines CXCL5, CXCL8, and CXCL9. IL1B is a target gene of bta-miR-31. The black arrow indicates the mechanism underlying the inflammatory response of bESCs stimulated by LPS, and the green arrow indicates that miRNA expression partly increases under the action of FTA. The red T-shaped line indicates that miRNA targets inflammatory cytokines and reduces the expression of inflammatory cytokines, and red arrows indicate that inflammatory factors or proteins can promote the expression of downstream inflammatory factors or proteins.

Possible Homo sapiens genes, matched automatically to the figure's text: TLR4, DHX58, TLR2, IL21, IL6, IL2RA, CXCL5, TRAF6, IL6ST, IL27, CXCL9, CXCL8, MIR302D
